Curated chemical-gene interactions, Comparative Toxicogenomics Database
Organism: Mus musculus

The compound affects the expression of protein:
- Hmox1, Nfe2l2 (PMID 26505893)

Interactions in context:
- the compound inhibits the reaction [[IL17A protein co-treated with Freund's Adjuvant] results in increased expression of CCN1 protein] (PMID 32044269)
- the compound inhibits the reaction [[IL17A protein co-treated with Freund's Adjuvant] results in increased expression of CSF2 mRNA] (PMID 32044269)
- the compound inhibits the reaction [[IL17A protein co-treated with Freund's Adjuvant] results in increased expression of CSF2 protein] (PMID 32044269)
- the compound inhibits the reaction [[IL17A protein co-treated with Freund's Adjuvant] results in increased expression of and results in increased phosphorylation of STAT3 protein] (PMID 32044269)
- [the compound inhibits the reaction [[IL17A protein co-treated with Freund's Adjuvant] results in increased expression of and results in increased phosphorylation of STAT3 protein]] which results in increased expression of PIAS3 protein (PMID 32044269)
- the compound inhibits the reaction [[IL17A protein co-treated with Freund's Adjuvant] results in increased expression of IL17RA mRNA] (PMID 32044269)
- the compound inhibits the reaction [[IL17A protein co-treated with Freund's Adjuvant] results in increased expression of IL17RA protein] (PMID 32044269)
- the compound inhibits the reaction [[IL17A protein co-treated with Freund's Adjuvant] results in increased expression of IL23A mRNA] (PMID 32044269)
- the compound inhibits the reaction [[IL17A protein co-treated with Freund's Adjuvant] results in increased expression of IL23A protein] (PMID 32044269)
- the compound inhibits the reaction [[IL17A protein co-treated with Freund's Adjuvant] results in increased expression of PCNA protein] (PMID 32044269)
- the compound inhibits the reaction [[IL17A protein co-treated with Freund's Adjuvant] results in increased expression of TLR3 protein] (PMID 32044269)
- the compound inhibits the reaction [[IL17A protein co-treated with Freund's Adjuvant] results in increased phosphorylation of JAK1 protein] (PMID 32044269)
- the compound inhibits the reaction [[IL17A protein co-treated with Freund's Adjuvant] results in increased phosphorylation of JAK3 protein] (PMID 32044269)
- the compound inhibits the reaction [IL17A protein promotes the reaction [Freund's Adjuvant results in increased expression of TLR3 protein]] (PMID 32044269)
- the compound inhibits the reaction [Benzo(a)pyrene results in increased expression of TNF mRNA] (PMID 28533128)
- the compound inhibits the reaction [Benzo(a)pyrene results in increased expression of UCP2 mRNA] (PMID 28533128)

Effects on cell and tissue processes:
- the compound inhibits the reaction [Benzo(a)pyrene results in increased cell population proliferation], in Fibroblasts, Cell Line, Transformed (PMID 28533128)
- the compound results in decreased cellular response to blue light, in Photoreceptor Cells, Vertebrate, Cell Line (PMID 24690313)
- [the compound results in decreased cellular response to blue light] which results in decreased positive regulation of cell death, in Photoreceptor Cells, Vertebrate, Cell Line (PMID 24690313)
- [the compound results in decreased cellular response to blue light] which results in decreased positive regulation of reactive oxygen species biosynthetic process, in Photoreceptor Cells, Vertebrate, Cell Line (PMID 24690313)
- [the compound results in decreased cellular response to blue light] which results in increased positive regulation of cell population proliferation, in Photoreceptor Cells, Vertebrate, Cell Line (PMID 24690313)
- the compound affects the reaction [Lipopolysaccharides results in increased nitric oxide biosynthetic process], in Brain, Microglia, Cell Line, Transformed (PMID 26505893)
- the compound inhibits the reaction [Benzo(a)pyrene results in increased reactive oxygen species biosynthetic process], in Fibroblasts, Cell Line, Transformed (PMID 28533128)
- the compound inhibits the reaction [Benzo(a)pyrene results in increased superoxide anion generation], in Fibroblasts, Cell Line, Transformed, Mitochondria (PMID 28533128)
- the compound inhibits the reaction [[IL17A protein co-treated with Freund's Adjuvant] results in increased wound healing, spreading of cells], in Synoviocytes, Cells, Cultured (PMID 32044269)

Compound: cyanidin (MeSH C017154)
